Type: complex
Organism: Homo sapiens

Targets:
[this complex] up-regulates T_cell_activation (phenotype) (indirect). PMID 35230873

Regulator: CBM
Identifier: SIGNOR-C555
Members: CARD11, BCL10, MALT1